Sophora moocroftiana seeds ethanol extract regulates NLRP3 inflammasome activation and pyroptosis via ROS/TXNIP pathway to amelioration of NAFLD in vitro and in vivo
Sophora moocroftiana seeds ethanol extract regulates NLRP3 inflammasome activation and pyroptosis via ROS/TXNIP pathway to amelioration of NAFLD in vitro and in vivo
. Ruiying Yuan, et al. Front Pharmacol. 2025;16(NA). PMC12415560, F11

A schematic diagram representing that SMS via regulates NLRP3 inflammasome activation and pyroptosis via ROS/TXNIP pathway contributes to amelioration NAFLD

Possible Homo sapiens genes, matched automatically to the figure's text: SMS, TXNIP, NLRP3, GSDMD
Possible Mus musculus genes, matched automatically to the figure's text: Sms, Txnip, Nlrp3, Il1, Gsdmd
